Organism: Plasmodium falciparum 3D7
Source: Malaria Parasite Metabolic Pathways (MPMP)

Roles in the map and the genes that fill them:
- PF3D7_1372100
- PF3D7_0423800
- PF3D7_0925300: proline--tRNA ligase, putative
- PF3D7_1477700: Plasmodium exported protein (PHISTa), unknown function
- PF3D7_1346200: nuclear import protein MOG1, putative
- PF3D7_1100300: rifin
- PF3D7_0404900
- PF3D7_1437800: 41-2 protein antigen precursor trafficking protein particle complex subunit 5, putative
- PF3D7_1355200: RAP protein, putative
- PF3D7_0830300: sporozoite invasion-associated protein 2
- PF3D7_0606800: VFT protein
- PF3D7_1226600: proliferating cell nuclear antigen 2
- PF3D7_1102600: gametocyte exported protein 14 Plasmodium exported protein, unknown function
- PF3D7_1321600: cGMP-specific 3',5'-cyclic phosphodiesterase gamma, putative
- PF3D7_1355700: NLI interacting factor-like phosphatase, putative
- PF3D7_1205700: targeted glyoxalase II
- PF3D7_0601600: tetratricopeptide repeat protein, putative
- PF3D7_1103400: sulfur cluster assembly protein SufD
- PF3D7_1015800: ribonucleoside-diphosphate reductase small chain, putative
- PF3D7_0613900
- PF3D7_0713600: ribosomal protein S5, mitochondrial, putative
- PF3D7_1013000: zinc finger protein, putative
- PF3D7_1431600: succinyl-CoA ligase [ADP-forming] subunit beta
- PF3D7_0923100
- PF3D7_1145500
- PF3D7_1366500: nucleoside diphosphate kinase
- PF3D7_1345200: rhomboid protease ROM6, putative
- PF3D7_1126300: DnaJ protein, putative
- PF3D7_1118400: haloacid dehalogenase-like hydrolase, putative
- PF3D7_1436500: GTP-binding protein, putative
- PF3D7_0817100: tRNA modification GTPase, putative
- PF3D7_1244200
- PF3D7_1212800: succinate dehydrogenase [ubiquinone] iron-sulfur subunit, mitochondrial
- PF3D7_0303400: palmitoyltransferase
- PF3D7_1428100: WW domain-binding protein 11, putative
- PF3D7_0305000: elongation factor Ts
- PF3D7_0804900: GTPase-activating protein, putative
- PF3D7_1230500
- PF3D7_0524800
- PF3D7_0724000: Rab GTPase activator and protein kinase, putative
- PF3D7_0317100: 6-cysteine protein
- PF3D7_1126100: autophagy-related protein 7, putative
- PF3D7_1019300: zinc finger protein, putative
- PF3D7_1111300
- PF3D7_0625600: poly(A) polymerase PAP, putative
- PF3D7_0705600: RNA helicase, putative
- PF3D7_0821500: ribosomal RNA small subunit methyltransferase NEP1, putative
- PF3D7_0612700: 6-cysteine protein p12
- PF3D7_0614200: cytosolic Fe-S cluster assembly factor NAR1, putative
- PF3D7_1459300: OPA3-like protein, putative
- PF3D7_0216400: vacuolar protein sorting-associated protein 45, putative
- PF3D7_1353500
- PF3D7_0805600
- PF3D7_1450300
- PF3D7_1446900: glutaminyl-peptide cyclotransferase, putative
- PF3D7_1108700: heat shock protein 40, type ii
- PF3D7_1215900: serpentine receptor 10, PfSr10
- PF3D7_1365600: DNA topoisomerase 6 subunit b, putative
- PF3D7_1309600: ribosomal RNA methyltransferase, putative
- PF3D7_0903100: protein RER1, putative
- PF3D7_1445600: RNA-binding protein, putative
- PF3D7_0419800: 60S ribosomal protein L7ae/L30e, putative
- PF3D7_1253100: Plasmodium exported protein (PHISTa), unknown function
- PF3D7_1142400: coproporphyrinogen-III oxidase HemF
- PF3D7_0317500: kinesin-5
- PF3D7_1111000: RNA cytosine c(5)-methyltransferase nsun2
- PF3D7_1305400
- PF3D7_0209700: RING zinc finger protein, putative
- PF3D7_1426000: 60S ribosomal protein L21
- PF3D7_0528800: nuclear GTP-binding protein, putative
- PF3D7_1308300: 40S ribosomal protein S27
- PF3D7_0621300: mRNA-binding protein puf3
- PF3D7_0907700
- PF3D7_1458000: cysteine proteinase falcipain 1
- PF3D7_0608700: T-complex protein 1 subunit zeta
- PF3D7_0528100
- PF3D7_0509800: phosphatidylinositol 4-kinase beta
- PF3D7_1466300: 26S proteasome regulatory subunit RPN2, putative
- PF3D7_0527500
- PF3D7_1030100: pre-mRNA-splicing factor ATP-dependent RNA helicase PRP22, putative
- PF3D7_1434300: Hsp70/Hsp90 organizing protein
- PF3D7_1124100: beach domain-containing protein, putative
- PF3D7_0717400: queuine tRNA-ribosyltransferase, putative
- PF3D7_0707900: ribosomal protein S8e, putative
- PF3D7_1350100
- PF3D7_0319600
- PF3D7_0607000: translation initiation factor IF-2, putative
- PF3D7_1244800: translation machinery-associated protein 46, putative
- PF3D7_1306400: 26S protease regulatory subunit 10B, putative; 26S proteasome AAA-ATPase subunit RPT4, putative
- PF3D7_1347500: DNA/RNA-binding protein Alba 4
- PF3D7_1302700: ATP-dependent RNA helicase dhr1, putative
- PF3D7_1250800: DNA repair protein rhp16, putative
- PF3D7_1244100: N-alpha-acetyltransferase 15, NatA auxiliary subunit, putative
- PF3D7_0518300: proteasome subunit beta type-1, putative
- PF3D7_0709600: ribonucleases P/MRP protein subunit POP1, putative
- PF3D7_0716000: RNA-binding protein, putative
- PF3D7_0508700: pre-mRNA-processing ATP-dependent RNA helicase PRP5, putative
- PF3D7_0913200: elongation factor 1-beta
- PF3D7_1354300: large subunit rRNA methyltransferase, putative
- PF3D7_1360100: RNA-binding protein, putative
- PF3D7_0420000: zinc finger protein, putative
- PF3D7_0826100: HECT-like E3 ubiquitin ligase, putative
- PF3D7_0201800: knob associated heat shock protein 40
- PF3D7_1322100: set domain-containing protein 2
- PF3D7_0915100: SUMO-conjugating enzyme UBC9
- PF3D7_1321700: splicing factor 1
- PF3D7_0511000: translationally-controlled tumor protein homolog
- PF3D7_0415300: cdc2-related protein kinase 3
- PF3D7_0506700: GTPase-activating protein, putative
- PF3D7_0405400: pre-mRNA-processing-splicing factor 8, putative
- PF3D7_1214600
- PF3D7_1344200: PfHsp70-y
- PF3D7_1235300: CCR4-NOT transcription complex subunit 4, putative
- PF3D7_1124800: ribosome biogenesis regulatory protein, putative
- PF3D7_1412700: AAA family ATPase, putative
- PF3D7_1025000
- PF3D7_0522300
- PF3D7_1439100: DEAD/DEAH box helicase, putative
- PF3D7_1011800: PRE-binding protein
- PF3D7_1102700: early transcribed membrane protein 11.1
- PF3D7_1423200: peptidyl-prolyl cis-trans isomerase
- PF3D7_0801700: sentrin-specific protease 2, putative
- PF3D7_1123100: calcium-dependent protein kinase 7
- PF3D7_0218700: pre-mRNA-processing protein 45, putative
- PF3D7_0823200: RNA-binding protein, putative
- PF3D7_1247400
- PF3D7_1414500: atypical protein kinase, ABC-1 family, putative
- PF3D7_0509000
- PF3D7_0211800
- PF3D7_1451100: elongation factor 2
- PF3D7_1457000: signal peptide peptidase
- PF3D7_0201600
- PF3D7_1149500
- PF3D7_1115200: histone-lysine n-methyltransferase set7
- PF3D7_0113000: glutamic acid-rich protein
- PF3D7_0115200: rifin PIR protein
- PF3D7_0115700: erythrocyte membrane protein 1, PfEMP1
- PF3D7_0201900: erythrocyte membrane protein 3
- PF3D7_0202500: early transcribed membrane protein 2
- PF3D7_0220500: Plasmodium exported protein (hyp2), unknown function
- PF3D7_0223500: erythrocyte membrane protein 1, PfEMP1
- PF3D7_0300100: erythrocyte membrane protein 1, PfEMP1
- PF3D7_0324900: erythrocyte membrane protein 1, PfEMP1
- PF3D7_0411900: DNA polymerase alpha
- PF3D7_0412700: erythrocyte membrane protein 1, PfEMP1
- PF3D7_0413900: ubiquitin carboxyl-terminal hydrolase 13, putative
- PF3D7_0416000: RNA-binding protein, putative
- PF3D7_0416100: glutamyl-tRNA(Gln) amidotransferase subunit A
- PF3D7_0421300: erythrocyte membrane protein 1, PfEMP1
- PF3D7_0500100: erythrocyte membrane protein 1, PfEMP1
- PF3D7_0501400: interspersed repeat antigen
- PF3D7_0503100: 4-diphosphocytidyl-2-C-methyl-D-erythritol kinase, putative
- PF3D7_0512000: prefoldin subunit 6
- PF3D7_0532300: Plasmodium exported protein (PHISTb), unknown function
- PF3D7_0532400: lysine-rich membrane-associated PHISTb protein
- PF3D7_0600600: erythrocyte membrane protein 1 (PfEMP1), exon 2
- PF3D7_0631600: Plasmodium exported protein (hyp5), unknown function exported protein family 4
- PF3D7_0704600: HECT-type E3 ubiquitin ligase UT
- PF3D7_0708500: heat shock protein 86 family protein
- PF3D7_0711700: erythrocyte membrane protein 1, PfEMP1
- PF3D7_0712000: erythrocyte membrane protein 1, PfEMP1
- PF3D7_0712300: erythrocyte membrane protein 1, PfEMP1
- PF3D7_0712800: erythrocyte membrane protein 1, PfEMP1
- PF3D7_0712900: erythrocyte membrane protein 1, PfEMP1
- PF3D7_0733000: erythrocyte membrane protein 1, PfEMP1
- PF3D7_0800100: erythrocyte membrane protein 1, PfEMP1
- PF3D7_0800300: erythrocyte membrane protein 1, PfEMP1
- PF3D7_0802000: glutamate dehydrogenase, putative
- PF3D7_0808600: erythrocyte membrane protein 1, PfEMP1
- PF3D7_0808700: erythrocyte membrane protein 1, PfEMP1
- PF3D7_0810800: hydroxymethyldihydropterin pyrophosphokinase-dihydropteroate synthase
- PF3D7_0823800: DnaJ protein, putative
- PF3D7_0831700: PfHsp70-x
- PF3D7_0833500: erythrocyte membrane protein 1, PfEMP1
- PF3D7_0900100: erythrocyte membrane protein 1, PfEMP1
- PF3D7_0905300: dynein heavy chain, putative
- PF3D7_0907900: peptide deformylase
- PF3D7_0935900: ring-exported protein 1
- PF3D7_0936800: Plasmodium exported protein (PHISTc), unknown function
- PF3D7_1000100: erythrocyte membrane protein 1, PfEMP1
- PF3D7_1012000: ring zinc finger protein, putative
- PF3D7_1027300: peroxiredoxin merozoite capping protein 1
- PF3D7_1028000: methyltransferase, putative
- PF3D7_1041300: erythrocyte membrane protein 1, PfEMP1
- PF3D7_1100100: erythrocyte membrane protein 1, PfEMP1
- PF3D7_1102800: early transcribed membrane protein 11.2
- PF3D7_1108600: endoplasmic reticulum-resident calcium binding protein
- PF3D7_1122900: dynein heavy chain, putative
- PF3D7_1128100: prefoldin subunit 5, putative
- PF3D7_1200100: erythrocyte membrane protein 1, PfEMP1
- PF3D7_1200200: PIR protein rifin
- PF3D7_1208600: mitochondrial import inner membrane translocase subunit TIM10, putative
- PF3D7_1223400: phospholipid-transporting ATPase, putative
- PF3D7_1223900: 50S ribosomal protein L24, putative
- PF3D7_1224000: GTP cyclohydrolase I
- PF3D7_1231600: pre-mRNA-splicing factor ATP-dependent RNA helicase PRP2, putative
- PF3D7_1232200: dihydrolipoyl dehydrogenase, mitochondrial
- PF3D7_1240400: erythrocyte membrane protein 1, PfEMP1
- PF3D7_1240900: erythrocyte membrane protein 1, PfEMP1
- PF3D7_1246600: pre-mRNA-splicing factor CWC26, putative
- PF3D7_1255200: erythrocyte membrane protein 1, PfEMP1
- PF3D7_1303100: methyltransferase, putative
- PF3D7_1309100: 60S ribosomal protein L24, putative
- PF3D7_1309400: HORMA domain protein, putative
- PF3D7_1316600: CTP:phosphocholine cytidylyltransferase
- PF3D7_1324200: micro-fibrillar-associated protein, putative
- PF3D7_1344800: aspartate carbamoyltransferase
- PF3D7_1373500: erythrocyte membrane protein 1, PfEMP1
- PF3D7_1401400: early transcribed membrane protein 14.1
- PF3D7_1401600: Plasmodium exported protein (PHISTb), unknown function; MEC domain-containing protein
- PF3D7_1427200: selenoprotein
- PF3D7_1444800: fructose-bisphosphate aldolase
- PF3D7_1451800: sortilin
- PF3D7_1462800: glyceraldehyde-3-phosphate dehydrogenase

Pathway name: Genes differentially expressed in severe malaria

Category: Morphology and Pathology > Pathology
